Beta-ketoadipate pathway in Acinetobacter guillouiae (Acinetobacter genomosp. 11)

Class: Aromatic compound metabolism

Sub-pathway: 5-oxo-4,5-dihydro-2-furylacetate from catechol
Step 1 of 3: Catechol 1,2-dioxygenase, gene catA, UniProt Q43984, EC 1.13.11.1
  catechol + O2 => cis,cis-muconate + 2 H(+) [RHEA:23852]
  Cofactors: Fe(3+)
